# 4alpha-carboxy-stigmasta-7,24(24(1))-dien-3beta-ol:NAD+ 3-oxidoreductase (decarboxylating)
KEGG reaction R12376

[Equation]
4alpha-Carboxy-stigmasta-7,24(24(1))-dien-3beta-ol + NAD+ <=> Avenastenone + NADH + CO2 + H+

[Compounds]
- NAD+ (C00003, C21H28N7O14P2)
- NADH (C00004, C21H29N7O14P2)
- CO2 (C00011, CO2)
- H+ (C00080, H)
- 4alpha-Carboxy-stigmasta-7,24(24(1))-dien-3beta-ol (C22120, C30H48O3)
- Avenastenone (C22123, C29H46O)

[Substrate-product pairs]
- 4alpha-Carboxy-stigmasta-7,24(24(1))-dien-3beta-ol / Avenastenone (RC03536)

[Pathways]
- Steroid biosynthesis (map00100)
- Metabolic pathways (map01100)
- Biosynthesis of secondary metabolites (map01110)

[Modules]
- Phytosterol biosynthesis, squalene 2,3-epoxide => campesterol/sitosterol (M00917)

[Enzymes]
- plant 3beta-hydroxysteroid-4alpha-carboxylate 3-dehydrogenase (decarboxylating) (EC 1.1.1.418)

[Orthologs]
- plant 3beta-hydroxysteroid-4alpha-carboxylate 3-dehydrogenase (K23558): Arabidopsis 3BETAHSD/D1, 3BETAHSD/D2, AT2G43420
